MNXR201791: reaction in the MetaNetX namespace

Reaction: L-homoarginine [side 1] + L-arginine [side 2] = L-homoarginine [side 2] + L-arginine [side 1]
Mass and charge balanced. Transport between compartments.

The same reaction in each source database:
- Rhea 72799: L-homoarginine(in) + L-arginine(out) = L-homoarginine(out) + L-arginine(in)
